green tea extract AR25
Homo sapiens, Comparative Toxicogenomics Database, MeSH C465546

Green tea extract AR25 results in increased expression of mRNA:
- CYP1A1 (PMID 11454723)

Interactions in context:
- green tea extract AR25 binds to and results in decreased activity of CYP1A1 protein (PMID 11454723)
- green tea extract AR25 inhibits the reaction [Tetrachlorodibenzodioxin results in increased expression of CYP1A1 mRNA] (PMID 11454723)
- green tea extract AR25 promotes the reaction [FOS protein binds to CYP1A2 enhancer] (PMID 10620351)
- green tea extract AR25 promotes the reaction [JUND protein binds to CYP1A2 enhancer] (PMID 10620351)
- green tea extract AR25 promotes the reaction [JUN protein binds to CYP1A2 enhancer] (PMID 10620351)
